# Gal-alpha1->3Gal-beta1->4Glc-beta1->1'Cer
KEGG compound C13924
Also called: iGb3Cer

Properties:
- Formula: C37H66NO18R

Pathways:
- Glycosphingolipid biosynthesis - globo and isoglobo series (map00603)
- Metabolic pathways (map01100)

Comment:
- Same as: G00403

Cross-references:
- PubChem: 854168
